# nr5a1a, nuclear receptor subfamily 5, group A, member 1a (Danio rerio)

Lipid-related gene in the LIPID MAPS Proteome Database (LMP011505). Gene ID 83916. UniProt Q9IAI9.

Synonyms: ff1b; SF1-A; nr5a4
Similarity: Belongs to the nuclear hormone receptor family.
Similarity: Contains nuclear receptor DNA-binding domain.
GO function: DNA binding (IDA); sequence-specific DNA binding (IEA); sequence-specific DNA binding transcription factor activity (IDA); steroid hormone receptor activity (IEA); zinc ion binding (IEA)
GO process: adrenal gland development (IMP); endocrine pancreas development (IMP); hypothalamus development (IMP); positive regulation of transcription from RNA polymerase II promoter (IDA); transcription, DNA-templated (IDA)
GO component: nucleus (IEA)
Domains: Nuclear hormone receptor, ligand-binding; Nuclear hormone receptor, ligand-binding, core; Steroid hormone receptor; Steroidogenic_factor_1; Zinc finger, NHR/GATA-type; Zinc finger, nuclear hormone receptor-type